Pathway: pyridoxine 5'-phosphate biosynthesis
Organism: Ehrlichia ruminantium (strain Gardel)

Class: Cofactor biosynthesis

Sub-pathway: pyridoxine 5'-phosphate from D-erythrose 4-phosphate
Step 5 of 5: Pyridoxine 5'-phosphate synthase, gene pdxJ (ERGA_CDS_02920), UniProt Q5FHH4, EC 2.6.99.2
  3-amino-2-oxopropyl phosphate + 1-deoxy-D-xylulose 5-phosphate = pyridoxine 5'-phosphate + phosphate + 2 H2O + H(+) [RHEA:15265]
  Location: Cytoplasm
  Function: Catalyzes the complicated ring closure reaction between the two acyclic compounds 1-deoxy-D-xylulose-5-phosphate (DXP) and 3-amino-2-oxopropyl phosphate (1-amino-acetone-3-phosphate or AAP) to form pyridoxine 5'-phosphate (PNP) and inorganic phosphate.
  Evidence for the pathway: by sequence model
